proprotein convertase subtilisin/kexin type 2
KEGG ortholog K01360
Symbol: PCSK2
EC: 3.4.21.94

[Functional classification]
* KEGG Orthology (KO) > Brite Hierarchies > Protein families: metabolism > Peptidases and inhibitors
* KEGG Orthology (KO) > Brite Hierarchies > Protein families: genetic information processing > Chaperones and folding catalysts
* Enzymes > 3. Hydrolases > 3.4  Acting on peptide bonds (peptidases) > 3.4.21  Serine endopeptidases > 3.4.21.94  proprotein convertase 2
* Peptidases and inhibitors > Serine peptidases > Family S8: subtilisin family
* Chaperones and folding catalysts > Intramolecular chaperones > Subtilisin family

[Genes in model organisms]
* Homo sapiens (human): PCSK2
* Mus musculus (house mouse): Pcsk2
* Drosophila melanogaster (fruit fly): amon
* Caenorhabditis elegans (nematode): egl-3
* Rattus norvegicus (rat): Pcsk2
* Danio rerio (zebrafish): pcsk2

[References]
* Jonsson A et al. Effect of a common variant of the PCSK2 gene on reduced insulin secretion. Diabetologia 55:3245-51 (2012) doi:10.1007/s00125-012-2728-5
